Pathway: L-lysine biosynthesis via DAP pathway
Organism: Corynebacterium efficiens (strain DSM 44549 / YS-314 / AJ 12310 / JCM 11189 / NBRC 100395)

Class: Amino-acid biosynthesis

Sub-pathway: (S)-tetrahydrodipicolinate from L-aspartate
Step 1 of 4: Aspartokinase, gene lysC (CE0220), UniProt Q8RQN1, EC 2.7.2.4
  L-aspartate + ATP = 4-phospho-L-aspartate + ADP [RHEA:23776]
Step 3 of 4: 4-hydroxy-tetrahydrodipicolinate synthase, gene dapA (CE1864), UniProt Q8RQM8, EC 4.3.3.7
  L-aspartate 4-semialdehyde + pyruvate = (2S,4S)-4-hydroxy-2,3,4,5-tetrahydrodipicolinate + H2O + H(+) [RHEA:34171]
  Location: Cytoplasm
  Function: Catalyzes the condensation of (S)-aspartate-beta-semialdehyde [(S)-ASA] and pyruvate to 4-hydroxy-tetrahydrodipicolinate (HTPA).
  Evidence for the pathway: by sequence model
Step 4 of 4: 4-hydroxy-tetrahydrodipicolinate reductase, gene dapB (CE1866), UniProt Q8RQN0, EC 1.17.1.8
  (S)-2,3,4,5-tetrahydrodipicolinate + NAD(+) + H2O = (2S,4S)-4-hydroxy-2,3,4,5-tetrahydrodipicolinate + NADH + H(+) [RHEA:35323]
  (S)-2,3,4,5-tetrahydrodipicolinate + NADP(+) + H2O = (2S,4S)-4-hydroxy-2,3,4,5-tetrahydrodipicolinate + NADPH + H(+) [RHEA:35331]
  Location: Cytoplasm
  Function: Catalyzes the conversion of 4-hydroxy-tetrahydrodipicolinate (HTPA) to tetrahydrodipicolinate.
  Evidence for the pathway: by sequence model

Sub-pathway: DL-2,6-diaminopimelate from LL-2,6-diaminopimelate
Step 1 of 1: Diaminopimelate epimerase, gene dapF (CE1837), UniProt Q8FPE1, EC 5.1.1.7
  (2S,6S)-2,6-diaminopimelate = meso-2,6-diaminopimelate [RHEA:15393]
  Location: Cytoplasm
  Function: Catalyzes the stereoinversion of LL-2,6-diaminopimelate (L,L-DAP) to meso-diaminopimelate (meso-DAP), a precursor of L-lysine and an essential component of the bacterial peptidoglycan.
  Evidence for the pathway: by sequence model

Sub-pathway: L-lysine from DL-2,6-diaminopimelate
Step 1 of 1: Diaminopimelate decarboxylase, gene lysA (CE1277), UniProt Q8RQM6, EC 4.1.1.20
  meso-2,6-diaminopimelate + H(+) = L-lysine + CO2 [RHEA:15101]
  Cofactors: pyridoxal 5'-phosphate
  Evidence for the pathway: by sequence model
